MNXR121650: IAA-Ala conjugate hydrolase

Reaction: L-alanine (MNXM1105732) + H(+) (MNXM1) + (indol-3-yl)acetate (MNXM383) = N-(indole-3-acetyl)-L-alanine (MNXM726473) + H2O (WATER)
Mass and charge balanced.
Compounds:
- L-alanine (MNXM1105732; chebi:57972), C3H7NO2, charge 0, SMILES C[C@H]([NH3+])C(=O)[O-]
- H(+) (MNXM1; mnx:PROTON), H, charge 1, SMILES [H+]
- (indol-3-yl)acetate (MNXM383; chebi:30854), C10H8NO2, charge -1, SMILES O=C([O-])CC1=CNC2=C1C=CC=C2
- N-(indole-3-acetyl)-L-alanine (MNXM726473; chebi:71672), C13H14N2O3, charge 0, SMILES C[C@H](NC(=O)CC1=CNC2=CC=CC=C12)C(=O)O
- H2O (WATER; mnx:WATER), H2O, charge 0, SMILES [H]O[H]
EC numbers: 3.5.1.-; 3.5.1.M7

The same reaction in each source database:
- MetaCyc RXN-2981: (indol-3-yl)acetyl-L-alanine + H2O => (indol-3-yl)acetate + L-alanine
- ModelSEED rxn23826 (IAA-Ala conjugate hydrolase; RXN-2944; RXN-2981.c): H2O + IAA-Ala = L-Alanine + Indoleacetate
- ModelSEED rxn23827 (IAA-Ala conjugate hydrolase; RXN-2944; RXN-2981.r): H2O + IAA-Ala = L-Alanine + Indoleacetate
- ModelSEED rxn30811 (RXN-2944; IAA-Ala conjugate hydrolase; reac_715): L-Alanine + Indoleacetate = H2O + IAA-Ala
